Other Amino Acid Metabolism in Escherichia coli ATCC 8739
Subsystem of iEC1349_Crooks, a genome-scale metabolic model of Escherichia coli ATCC 8739. It holds 1 reaction and 1 gene.
The model file names no subsystems; reactions are grouped by the subsystem or pathway that their identifiers have in BiGG, VMH, KEGG or MetaCyc, so a group may be only a fragment of its pathway.

- Choline + NAD+ -> Betaine aldehyde + H+ + NADH in the cytosol. Choline dehydrogenase (EC 1.1.1.1), encoded by ECOLC_RS17790. Rhea 33054, 33052; KEGG R08557; MetaNetX MNXR96697.